# CD38 homodimer

Organism: Homo sapiens
Source: CORUM
Cell line: Tonsillar B cells
Purification: cosedimentation through density gradient
Reference: PMID 17327405

Human CD38 is a cell surface glycoprotein of approximately 45 kDa expressed in a wide variety of cell types, including thymocytes and activated T lymphocytes, B-cell precursors and plasma cells. CD38 is also an enzyme capable of producing several calcium-mobilizing metabolites including cyclic adenosine diphosphate ribose (cADPR). CD38 was found to be present in a monomeric and dimeric form in all cell lines analyzed, e.g. Tonsil B lymphocytes or Raji cells.

Subunits (1):
- CD38 (CD38 molecule): ADP-ribosyl cyclase/cyclic ADP-ribose hydrolase 1; 2 copies

Functions: signal transduction; NAD metabolic process; plasma membrane raft
Disease: CD38 is a negative prognostic marker that correlates with shorter survival, more frequent therapeutic need, and diminished sensitivity to chemotherapeutic agents in chronic lymphocytic leukemia. Daratumumab induces potent antibody-dependent cellular cytotoxicity in CD38-expressing lymphoma- and multiple myeloma-derived cell lines as well as in patient multiple myeloma cells.
Drugs: Using cell culture experiments, it was shown that CD38 antibodies daratumumab and isatuximab induce potent Ab-dependent cellular cytotoxicity in CD38+ cells (PMID: 21187443; 24987056).
